Cyanoamino acid metabolism
Source: KEGG, through Pathway Commons. Organism: Homo sapiens.
Linked maps: Alanine, aspartate and glutamate metabolism; D-Alanine metabolism; D-Arginine and D-ornithine metabolism; D-Glutamine and D-glutamate metabolism; Glutathione metabolism; Glycine, serine and threonine metabolism; Selenocompound metabolism; Taurine and hypotaurine metabolism; beta-Alanine metabolism
Genes (2): GBA3, GGT5
Small molecules (8): 2-hydroxy-2-methylpropanenitrile; 3-cyano-L-alanine; Glucose; L-glutamic acid; beta-aminopropionitrile; gamma-glutamyl-beta-aminopropiononitrile; gamma-glutamyl-beta-cyanoalanine; linamarin
These relations were computed from reaction records, so a cited paper may support only one of the underlying steps.

Relations between its molecules:
Each of Glucose, 2-hydroxy-2-methylpropanenitrile, linamarin is consumed under control of GBA3.
Each of L-glutamic acid, 3-cyano-L-alanine, beta-aminopropionitrile is consumed under control of GGT5.
Each of Glucose, 2-hydroxy-2-methylpropanenitrile is used to produce linamarin.
L-glutamic acid is used to produce gamma-glutamyl-beta-aminopropiononitrile, gamma-glutamyl-beta-cyanoalanine.
linamarin is used to produce 2-hydroxy-2-methylpropanenitrile, Glucose.
3-cyano-L-alanine is used to produce gamma-glutamyl-beta-cyanoalanine [PMID 1968061].
beta-aminopropionitrile is used to produce gamma-glutamyl-beta-aminopropiononitrile.
GBA3 controls production of 2-hydroxy-2-methylpropanenitrile, Glucose, linamarin.
GGT5 controls production of gamma-glutamyl-beta-aminopropiononitrile, gamma-glutamyl-beta-cyanoalanine.
Glucose reacts with 2-hydroxy-2-methylpropanenitrile.
L-glutamic acid reacts with 3-cyano-L-alanine, beta-aminopropionitrile.